IPO9 (Homo sapiens): relations recorded in Comparative Toxicogenomics Database
Gene-to-gene relations here were derived automatically, often by joining two papers through a shared chemical. They need not mean that one gene acts on the other.

IPO9 has its expression controlled by FGF2 [PMID 37664457]; NOG [PMID 27188386].
IPO9 is affected by 1-chloro-2,4-dinitrobenzene; 4,4'-sulfonyldiphenol [PMID 34186270]; CGP 52608 [PMID 28238834]; Lactic Acid [PMID 30851411]; Resveratrol [PMID 19167446, 23557933]; aflatoxin B1 [PMID 27153756]; all-trans-retinoic acid [PMID 33167477]; atrazine [PMID 22378314]; benzo[a]pyrene [PMID 26238291, 27901495]; bisphenol A [PMID 31601247, 34186270, 37567409]; butanal [PMID 26079696]; calcitriol [PMID 16847355]; carbamazepine [PMID 25979313]; carcinogenic agent [PMID 22269147]; cobalt dichloride [PMID 19320972, 19376846]; copper(II) sulfate [PMID 19549813]; coumestrol [PMID 19167446]; dicrotophos [PMID 28302478]; dorsomorphin [PMID 27188386]; doxorubicin [PMID 29803840]; fulvestrant [PMID 31601247]; ivermectin [PMID 32959892]; methylmercury chloride [PMID 28001369]; ozone [PMID 35430440]; paracetamol [PMID 22230336].
IPO9 is affected by ribonucleotide; rotenone [PMID 29955902]; tert-butyl hydroperoxide [PMID 15336504]; tetrahydropalmatine [PMID 20109541]; trichostatin A [PMID 26272509, 27188386]; urethane [PMID 28818685]; valproic acid [PMID 25979313].
IPO9 is in a complex with RORA.